smc1a (ZFIN:ZDB-GENE-090506-9)
GO-CAM causal activity model. Organism: Danio rerio.

Annotated activities:
- smc1a acts causally upstream of or within developmental growth [genetic interaction: PMID 26206533]
- smc1a acts causally upstream of or within central nervous system development [mutant phenotype: PMID 26206533]